TCF7L2 (Homo sapiens): relations recorded in PhosphoSitePlus

TCF7L2 has its phosphorylation controlled by NLK [PMID 10380924, 10391247, 12556497, 15066285, 15473860]; TNIK [PMID 20530691, 21406692, 22496350, 25159151, 27251275].